Reaction: 2-oxoglutarate + gibberellin A15 (closed lactone form) + O2 = CO2 + succinate + gibberellin A37 (closed lactone form)
Mass and charge balanced.
Compounds:
- 2-oxoglutarate (MNXM1368744; chebi:16810), C5H4O5, charge -2, SMILES O=C([O-])CCC(=O)C(=O)[O-]
- gibberellin A15 (closed lactone form) (MNXM731848; metacycM:CPD-6971), C20H25O4, charge -1, SMILES C=C1C[C@]23C[C@H]1CC[C@H]2[C@@]12CCC[C@](C)(C(=O)OC1)[C@H]2[C@@H]3C(=O)[O-]
- O2 (MNXM735438; chebi:15379), O2, charge 0, SMILES O=O
- CO2 (MNXM13; chebi:16526), CO2, charge 0, SMILES O=C=O
- succinate (MNXM25; chebi:30031), C4H4O4, charge -2, SMILES O=C([O-])CCC(=O)[O-]
- gibberellin A37 (closed lactone form) (MNXM731850; metacycM:CPD-6974), C20H25O5, charge -1, SMILES C=C1C[C@]23C[C@H]1CC[C@H]2[C@@]12CC[C@H](O)[C@](C)(C(=O)OC1)[C@H]2[C@@H]3C(=O)[O-]

The same reaction in each source database:
- MetaCyc: gibberellin A15 (closed lactone form) + dioxygen + 2-oxoglutarate => gibberellin A37 (closed lactone form) + succinate + CO2
- ModelSEED: O2 + 2-Oxoglutarate + Gibberellin A15 = CO2 + Succinate + Gibberellin A37

Names: RXN-7680.c
EC numbers: 1.14.11; 1.14.11.-
Source identifiers: MetaCyc RXN-7680, ModelSEED rxn24375
MetaNetX MNXR121999
